# Operon: Iron Superoxide Dismutase (SMP0001007, PW000991)

Organism: Escherichia coli
Category: Metabolite Pathway / Signaling

## Summary
The sodB operon in E. coli contains one gene, sodB, that produces the protein superoxide dismutase. Superoxide dismutase takes superoxide radicals found in the cell and adds a hydrogen molecule to them, forming hydrogen peroxide and oxygen, which are less harmful to the cell. This operon is regulated by small regulator RNA molecules, which bind to the complementary mRNA present in the promoter and gene region of the operon. This prevents translation from occurring, so the protein cannot be produced. The operon is also regulated by DNA-binding transcriptional repressors, which instead bind to the DNA and prevents transcription from occurring in various ways.

## Proteins
Superoxide dismutase [Fe] (sodB, P0AGD3); DNA-binding transcriptional repressor

## Reactions
1. Promoter => superoxide dismutase (Fe); in Cytosol
2. superoxide dismutase (Fe) => Superoxide dismutase (sodB); in Cytosol
3. superoxide dismutase (Fe) => ρ-independent terminator; in Cytosol

## Regulation
Small regulatory RNA inhibits (-) Promoter
DNA-binding transcriptional repressor inhibits (-) Promoter

## References
PMID 2447093, PMID 11917098, PMID 9097039, PMID 9278503